Organism: Bifidobacterium longum (strain NCC 2705)

Sub-pathway: L-isoleucine from 2-oxobutanoate
Step 2 of 4: Ketol-acid reductoisomerase (NADP(+)) 1, gene ilvC1 (BL0530), UniProt Q8G6V2, EC 1.1.1.86
  (2R)-2,3-dihydroxy-3-methylbutanoate + NADP(+) = (2S)-2-acetolactate + NADPH + H(+) [RHEA:22068]
  (2R,3R)-2,3-dihydroxy-3-methylpentanoate + NADP(+) = (S)-2-ethyl-2-hydroxy-3-oxobutanoate + NADPH + H(+) [RHEA:13493]
  Cofactors: Mg(2+)
  Function: Involved in the biosynthesis of branched-chain amino acids (BCAA). Catalyzes an alkyl-migration followed by a ketol-acid reduction of (S)-2-acetolactate (S2AL) to yield (R)-2,3-dihydroxy-isovalerate. In the isomerase reaction, S2AL is rearranged via a Mg-dependent methyl migration to produce 3-hydroxy-3-methyl-2-ketobutyrate (HMKB). In the reductase reaction, this 2-ketoacid undergoes a metal-dependent reduction by NADPH to yield (R)-2,3-dihydroxy-isovalerate.
  Evidence for the pathway: by sequence model
Step 2 of 4: Ketol-acid reductoisomerase (NADP(+)) 2, gene ilvC2 (BL0531), UniProt Q8G6V1, EC 1.1.1.86
  (2R)-2,3-dihydroxy-3-methylbutanoate + NADP(+) = (2S)-2-acetolactate + NADPH + H(+) [RHEA:22068]
  (2R,3R)-2,3-dihydroxy-3-methylpentanoate + NADP(+) = (S)-2-ethyl-2-hydroxy-3-oxobutanoate + NADPH + H(+) [RHEA:13493]
  Cofactors: Mg(2+)
  Evidence for the pathway: by sequence model
Step 3 of 4: Dihydroxy-acid dehydratase, gene ilvD (BL1788), UniProt Q8G3H2, EC 4.2.1.9
  (2R)-2,3-dihydroxy-3-methylbutanoate => 3-methyl-2-oxobutanoate + H2O [RHEA:24809]
  (2R,3R)-2,3-dihydroxy-3-methylpentanoate => (S)-3-methyl-2-oxopentanoate + H2O [RHEA:27694]
  Cofactors: [2Fe-2S] cluster, Mg(2+)
  Function: Functions in the biosynthesis of branched-chain amino acids. Catalyzes the dehydration of (2R,3R)-2,3-dihydroxy-3-methylpentanoate (2,3-dihydroxy-3-methylvalerate) into 2-oxo-3-methylpentanoate (2-oxo-3-methylvalerate) and of (2R)-2,3-dihydroxy-3-methylbutanoate (2,3-dihydroxyisovalerate) into 2-oxo-3-methylbutanoate (2-oxoisovalerate), the penultimate precursor to L-isoleucine and L-valine, respectively.
  Evidence for the pathway: by sequence model

Pathway: L-isoleucine biosynthesis (amino-acid biosynthesis) in Bifidobacterium longum (strain NCC 2705).
